Organisms with evidence: Rhodococcus erythropolis
Source: MetaCyc
The source copy stores no step order; order and directions below are inferred from shared metabolites.

Reaction steps:
1. (-)-trans-carveol + a mycofactocinone => (-)-carvone + a mycofactocinol (EC 1.1.98.-)
   enzyme: (4R,6S)-trans-carveol dehydrogenase [Rhodococcus erythropolis], encoded by limC (Q9RA05)
2. (-)-cis-carveol + a mycofactocinone => (-)-carvone + a mycofactocinol (EC 1.1.98.-)
   enzyme: (4R,6R)-cis-carveol dehydrogenase [Rhodococcus erythropolis], encoded by limC (Q9RA05)
3. (-)-carvone + a reduced unknown electron carrier => (+)-dihydrocarvone + an oxidized unknown electron carrier (EC 1.3.99.25)
   enzyme: (1R,4R)-dihydrocarvone:acceptor 1,6-oxidoreductase, gene not recorded (protein carvon reductase)
   follows step 1
4. (-)-dihydrocarveol + NAD+ => (+)-dihydrocarvone + NADH + H+ (EC 1.1.1.296)
   enzyme: (1R,2R,4R)-dihydrocarveol dehydrogenase, gene not recorded (protein NAD+-dependent dihydrocarveol dehydrogenase)
5. (+)-neodihydrocarveol + NAD+ => (+)-dihydrocarvone + NADH + H+ (EC 1.1.1.296)
   enzyme: (1R,2S,4R)-neo-dihydrocarveol dehydrogenase, gene not recorded (protein NAD+-dependent dihydrocarveol dehydrogenase)
6. (+)-dihydrocarvone + NADPH + H+ + oxygen => (4R,7R)-4-isopropenyl-7-methyloxepan-2-one + NADP+ + H2O (EC 1.14.13.105)
   enzyme: (1R,4R)-dihydrocarvone monooxygenase, gene not recorded (protein monocyclic monoterpene ketone monooxygenase); cofactors: FAD; inhibited by Hg2+, Zn2+
   follows step 3, 4
7. (4R,7R)-4-isopropenyl-7-methyloxepan-2-one + H2O => H+ + (3R,6R)-6-hydroxy-3-isopropenylheptanoate (EC 3.1.1.83)
   enzyme: (4R,7R)-4-isopropenyl-7-methyloxepan-2-one hydrolase [Rhodococcus erythropolis], encoded by mlhB (Q9EX73); inhibited by 2-bromo-4'-nitroacetophenone
8. (3R,6R)-6-hydroxy-3-isopropenylheptanoate + NAD+ => H+ + (3R)-3-isopropenyl-6-oxoheptanoate + NADH
   enzyme: (3R,6R)-6-hydroxy-3-isopropenylheptanoate dehydrogenase, gene not recorded
9. (3R)-3-isopropenyl-6-oxoheptanoate + coenzyme A + ATP => (3R)-3-isopropenyl-6-oxoheptanoyl-CoA + ADP + phosphate (EC 6.2.1.-)
   enzyme: (3R)-3-isopropenyl-6-oxoheptanoyl-CoA synthetase, gene not recorded
10. (+)-dihydrocarvone => (+)-isodihydrocarvone
   enzyme: (1R,4R)-iso-dihydrocarvone isomerase, gene not recorded
   follows step 3, 4, 5
11. (+)-isodihydrocarveol + NAD+ => (+)-isodihydrocarvone + NADH + H+ (EC 1.1.1.296)
   enzyme: (1S,2S,4R)-iso-dihydrocarveol dehydrogenase, gene not recorded (protein NAD+-dependent dihydrocarveol dehydrogenase)
12. (+)-neoisodihydrocarveol + NAD+ => (+)-isodihydrocarvone + NADH + H+ (EC 1.1.1.296)
   enzyme: (+)-isodihydrocarveol dehydrogenase, gene not recorded (protein NAD+-dependent dihydrocarveol dehydrogenase)
13. (+)-isodihydrocarvone + oxygen + NADPH + H+ => (3S,6R)-6-isopropenyl-3-methyloxepan-2-one + H2O + NADP+ (EC 1.14.13.105)
   enzyme: (1S,4R)-iso-dihydrocarvone monooxygenase, gene not recorded (protein monocyclic monoterpene ketone monooxygenase); cofactors: FAD; inhibited by Zn2+, Hg2+
   follows step 10, 11
14. (3S,6R)-6-isopropenyl-3-methyloxepan-2-one + H2O => (5R)-6-hydroxy-5-isopropenyl-2-methylhexanoate + H+ (EC 3.1.1.83)
   enzyme: (3S,6R)-6-isopropenyl-3-methyloxepan-2-one hydrolase [Rhodococcus erythropolis], encoded by mlhB (Q9EX73); inhibited by 2-bromo-4'-nitroacetophenone

Genes (2): limC, mlhB

The pathway described above is: (4R)-carveol and (4R)-dihydrocarveol degradation

Identifier: PWY-5922
Pathway class: Carveol Degradation
Expected taxonomic range: Bacteria
Key reactions: (1R,2R,4R)-dihydrocarveol dehydrogenase; (1R,4R)-dihydrocarvone:acceptor 1,6-oxidoreductase
